Reaction: H2O + alpha-L-Arabinan <-> L-Arabinose + alpha-L-Arabinan (SABIO-RK)

Bacillus subtilis: alpha-N-arabinofuranosidase (EC 3.2.1.55), abfA (P94531). Source: Two distinct arabinofuranosidases contribute to arabino-oligosaccharide degradation in Bacillus subtilis (PMID 18757805).
  - alpha-L-Arabinan + H2O => alpha-L-Arabinan + L-Arabinose; recombinant; pH 6.6, 37 °C; kcat/Km(alpha-L-Arabinan) 1800 M^-1 s^-1, kcat 8.2 ± 1 s^-1, Km(alpha-L-Arabinan) 0.0044 ± 0.0006 M
  - alpha-L-Arabinan + H2O => alpha-L-Arabinan + L-Arabinose; recombinant; pH 6.6, 37 °C; kcat 12 ± 0.4 s^-1, Km(alpha-L-Arabinan) 0.00036 ± 7e-06 M, kcat/Km(alpha-L-Arabinan) 3.3e+04 M^-1 s^-1
Bacillus subtilis: alpha-N-arabinofuranosidase (EC 3.2.1.55), abf2 (P94552). Source: Two distinct arabinofuranosidases contribute to arabino-oligosaccharide degradation in Bacillus subtilis (PMID 18757805).
  - H2O + alpha-L-Arabinan => L-Arabinose + alpha-L-Arabinan; recombinant; pH 6.6, 37 °C; kcat/Km(alpha-L-Arabinan) 6.4e+04 M^-1 s^-1, kcat 22 ± 0.04 s^-1, Km(alpha-L-Arabinan) 0.00035 ± 3e-05 M
  - H2O + alpha-L-Arabinan => alpha-L-Arabinan + L-Arabinose; recombinant; pH 6.6, 37 °C; kcat/Km(alpha-L-Arabinan) 1700 M^-1 s^-1, kcat 0.87 ± 0.02 s^-1, Km(alpha-L-Arabinan) 0.0005 ± 7e-05 M
Bacillus subtilis: arabinan endo-1,5-alpha-L-arabinanase (EC 3.2.1.99), abnA (P94522). Source: Purification, characterization and functional analysis of an endo-arabinanase (AbnA) from Bacillus subtilis (PMID 15556708).
  - alpha-L-Arabinan + H2O => L-Arabinose + alpha-L-Arabinan; rate law Michaelis-Menten; recombinant; pH 6, 60 °C; concentration(alpha-L-Arabinan) 1 to 10 mg/ml, Km(alpha-L-Arabinan) 5.92 ± 1.07 mg/ml, Vmax 0.02183 ± 0.001667 mol s^-1 g^-1
Bifidobacterium longum: alpha-N-arabinofuranosidase (EC 3.2.1.55), abfB (Q841V6). Source: Purification and functional characterization of a novel alpha-L-arabinofuranosidase from Bifidobacterium longum B667 (PMID 12957891).
  - alpha-L-Arabinan + H2O => L-Arabinose + alpha-L-Arabinan; rate law Michaelis-Menten; recombinant; pH 6, 45 °C; Vmax 1.383e-05 mol s^-1 g^-1, Km(alpha-L-Arabinan) 51.19 mg/ml, concentration(alpha-L-Arabinan) 0.1 to 40 mg/ml